dTDP-4-dehydro-6-deoxy-alpha-D-glucose = dTDP-2,6-dideoxy-D-glycero-hex-2-enos-4-ulose + H2O
Rhea reaction RHEA:47976

Left side:
- dTDP-4-dehydro-6-deoxy-alpha-D-glucose [dTDP-4-dehydro-6-deoxy-α-D-glucose(2−)]: CHEBI:57649; formula C16H22N2O15P2, charge -2; SMILES Cc1cn([C@H]2C[C@H](O)[C@@H](COP(=O)([O-])OP(=O)([O-])O[C@H]3O[C@H](C)C(=O)[C@H](O)[C@H]3O)O2)c(=O)[nH]c1=O
Right side:
- dTDP-2,6-dideoxy-D-glycero-hex-2-enos-4-ulose [dTDP-2,3-dehydro-2,6-dideoxy-4-keto-α-D-glucose(2−)]: CHEBI:88119; formula C16H20N2O14P2, charge -2; SMILES Cc1cn([C@H]2C[C@H](O)[C@@H](COP(=O)([O-])OP(=O)([O-])O[C@@H]3C=C(O)C(=O)[C@@H](C)O3)O2)c(=O)[nH]c1=O
- H2O [water]: CHEBI:15377; formula H2O, charge 0; SMILES O
Reaction SMILES (left to right): CC1=CN([C@H]2C[C@H](O)[C@@H](COP(=O)([O-])OP(=O)([O-])O[C@H]3O[C@H](C)C(=O)[C@H](O)[C@H]3O)O2)C(=O)NC1=O>>CC1=CN([C@H]2C[C@H](O)[C@@H](COP(=O)([O-])OP(=O)([O-])O[C@@H]3C=C(O)C(=O)[C@@H](C)O3)O2)C(=O)NC1=O.[H]O[H]
Status: approved, chemically balanced.
Cross-references: MetaCyc RXN-12404; KEGG R06428
Comment: RHEA:47976 part of RHEA:47972

Literature: PMID:11035791, PMID:18345667, PMID:20418422, PMID:10770761, PMID:11254130, PMID:11932454
